Pathway figure: m6A regulates immune cell function
Paper: N6-methyladenosine Regulates Host Responses to Viral Infection. Michael J. McFadden, et al. Trends Biochem Sci. ;46(5):366-377. PMC8052259, F3
Text mining of the figure suggests these Homo sapiens genes: TLR4, TIRAP, YTHDF1, CD80, CD40, MYD88, CD28, CISH, JAK3, SOCS1

Caption: 1) LPS treatment of murine DCs induces signaling through the TLR4/MyD88 pathway to activate the transcription factor NF-κB, which drives transcription of its target genes and DC maturation [, ]. m6A regulates DC maturation by promoting the translation of Tirap, which encodes an important adaptor protein for TLR4/MyD88 interaction []. m6A may also regulate MyD88 splicing []. 2) After activation, mature DCs can present antigens to T cells to influence their differentiation. This process involves MHC presentation of antigen peptides and interaction with T cell receptors (TCR), as well the interaction of co-stimulatory molecules such as CD40 and CD80 []. m6A contributes to this process by promoting the translation of CD40 and CD80 mRNAs []. 3) T cells can also be activated by cytokines like IL-7. IL-7 signals through its receptor composed of IL-7Rα and the common gamma chain (γC), activating JAK1 and JAK3, which induce the activation and homodimerization of STAT5, inducing cytokines like IFN-γ and genes involved in T cell survival and differentiation []. Additionally, this pathway induces suppressor of cytokine signaling (SOCS) proteins, such as SOCS1 and SOCS3, as well as Cish, all of which repress activation of the IL-7 pathway. The mRNA of Socs1, Socs3, and Cish are m6A-modified, and m6A destabilizes their transcripts, thus promoting the IL-7 pathway and T cell survival and differentiation []. Molecules whose expression are known to be regulated by m6A or m6A-related enzymes are shown in red text.
